Curated chemical-gene interactions, Comparative Toxicogenomics Database
Organism: Rattus norvegicus

The compound results in increased expression of protein:
- Mmp2, Mmp9 (PMID 33462684)

The compound results in decreased expression of mRNA:
- Eln (PMID 1680324)

The compound results in decreased activity of protein:
- Lox (PMID 19524603)

The compound results in increased phosphorylation of protein:
- Smad2 (PMID 33462684)

Interactions in context:
- the compound results in increased expression of and results in increased degradation of ELN protein modified form (PMID 1680324)
- Propylthiouracil inhibits the reaction [the compound results in increased expression of MMP2 protein] (PMID 33462684)
- Propylthiouracil inhibits the reaction [the compound results in increased expression of MMP9 protein] (PMID 33462684)
- Propylthiouracil inhibits the reaction [the compound results in increased phosphorylation of SMAD2 protein] (PMID 33462684)

Effects on cell and tissue processes:
- the compound results in increased positive regulation of apoptotic process, in Aorta, Thoracic (PMID 33462684)
- Propylthiouracil inhibits the reaction [the compound results in increased positive regulation of apoptotic process], in Aorta, Thoracic (PMID 33462684)

Compound: Aminopropionitrile (MeSH D000629)
